MNXR194355: reaction in the MetaNetX namespace

Reaction: dauca-4,7-diene + diphosphate = (2E,6E)-farnesyl diphosphate
Mass and charge balanced.
Compounds:
- dauca-4,7-diene (MNXM1119288; chebi:155906), C15H24, charge 0, SMILES CC1=CC[C@@H]2C(=C(C)C)CC[C@@]2(C)CC1
- diphosphate (MNXM11; chebi:33019), HO7P2, charge -3, SMILES [H]OP(=O)([O-])OP(=O)([O-])[O-]
- (2E,6E)-farnesyl diphosphate (MNXM1363833; chebi:175763), C15H25O7P2, charge -3, SMILES CC(C)=CCC/C(C)=C/CC/C(C)=C/COP(=O)([O-])OP(=O)([O-])[O-]

The same reaction in each source database:
- Rhea 65072: (2E,6E)-farnesyl diphosphate = dauca-4,7-diene + diphosphate
